Hypochlorous Acid
Rattus norvegicus, Comparative Toxicogenomics Database, MeSH D006997

Effects on cell and tissue processes:
- diacetylmonoxime promotes the reaction [Hypochlorous Acid results in increased cell death], in Myocytes, Cardiac, Cells, Cultured (PMID 16142696)
- Glutathione inhibits the reaction [Hypochlorous Acid results in increased cell death], in Myocytes, Cardiac, Cells, Cultured (PMID 16142696)
- Hypochlorous Acid results in increased cell death, in Myocytes, Cardiac, Cells, Cultured (PMID 16142696)
- Melatonin inhibits the reaction [Hypochlorous Acid results in increased cell death], in Myocytes, Cardiac, Cells, Cultured (PMID 16142696)
